Reaction: H(+) + acetate + bilanafos = N-Acetylbialaphos + H2O
Mass and charge balanced.

The same reaction in each source database:
- KEGG: N-Acetylbialaphos + H2O <=> Bialaphos + Acetate
- MetaCyc: N-acetylphosphinothricin tripeptide + H2O => bialaphos + acetate
- ModelSEED: H2O + N-Acetylbialaphos = Acetate + Bialaphos
- ModelSEED: H2O + N-acetyl-PTT = Acetate + Bialaphos

Names: N-acetylbialaphos amidohydrolase; R08876; RXN-10840.c
EC numbers: 3.1.1; 3.1.1.-
Source identifiers: KEGG R08876, MetaCyc RXN-10840, ModelSEED rxn14181, ModelSEED rxn21151
MetaNetX MNXR112368
